PyrR regulon
Mycobacterium marinum M, RegPrecise 3

Biological process: Pyrimidine metabolism
Effector: PyrR
Regulator family: RF00515
Regulog: PyrR - Mycobacteriaceae
Regulator type: RNA regulatory element
Size: 7 genes in 1 operons
Method: comparative genomics reconstruction; positions are relative to the first gene's start codon

Regulated operons:
- pyrR-pyrB-pyrC-MMAR_2197-carA-carB-pyrF. Element: CATCCTTTAACGACC... at -51 (score 24.2). Genes: pyrR (MMAR_2194): Uracil phosphoribosyltransferase (EC 2.4.2.9) / Pyrimidine operon regulatory protein PyrR; pyrB (MMAR_2195): Aspartate carbamoyltransferase (EC 2.1.3.2); pyrC (MMAR_2196): Dihydroorotase (EC 3.5.2.3); MMAR_2197: Integral membrane protein; carA (MMAR_2198): Carbamoyl-phosphate synthase small chain (EC 6.3.5.5); carB (MMAR_2199): Carbamoyl-phosphate synthase large chain (EC 6.3.5.5); pyrF (MMAR_2200): Orotidine 5'-phosphate decarboxylase (EC 4.1.1.23).
